A lipid-related gene of Macaca mulatta (LIPID MAPS Proteome Database).

Similarity: Contains PIPK domain.
KEGG pathways: Inositol phosphate metabolism; Phosphatidylinositol signaling system; Regulation of actin cytoskeleton
GO function: phosphatidylinositol phosphate kinase activity (IEA)
Domains: Phosphatidylinositol-4-phosphate 5-kinase; Phosphatidylinositol-4-phosphate 5-kinase, C-terminal; Phosphatidylinositol-4-phosphate 5-kinase, N-terminal domain; Phosphatidylinositol-4-phosphate 5-kinase, core; Phosphatidylinositol-4-phosphate 5-kinase, core, subgroup

Together, these records describe PIP4K2C, phosphatidylinositol-5-phosphate 4-kinase, type II, gamma (Macaca mulatta).